A KEGG ortholog group

[Pathways]
- JAK-STAT signaling pathway (map04630)
- Cytoskeleton in muscle cells (map04820)

[Diseases]
- Emery-Dreifuss muscular dystrophy (H00563)
- Scapuloperoneal myopathy (H00656)
- Reducing body myopathy (H00657)
- X-linked myopathy with postural muscle atrophy (H00697)

[Functional classification]
- KEGG Orthology (KO) > Brite Hierarchies > Protein families: signaling and cellular processes > Domain-containing proteins not elsewhere classified
- Domain-containing proteins not elsewhere classified > LIM domain-containing proteins > FHL family proteins

Name of this ortholog: four and a half LIM domains protein 1
KEGG ortholog K14365
Symbol: FHL1, SLIM1

[Genes in model organisms]
- Homo sapiens (human): FHL1
- Mus musculus (house mouse): Fhl1
- Rattus norvegicus (rat): Fhl1
- Danio rerio (zebrafish): fhl1b, fhl1a

[References]
- Shathasivam T et al. Genes, proteins and complexes: the multifaceted nature of FHL family proteins in diverse tissues. J Cell Mol Med 14:2702-20 (2010) doi:10.1111/j.1582-4934.2010.01176.x
